1-(5'-phosphoribosyl)-5-amino-4-(N-succinocarboxamide)-imidazole AMP-lyase
KEGG reaction R04559

Equation:
1-(5'-Phosphoribosyl)-5-amino-4-(N-succinocarboxamide)-imidazole <=> Fumarate + 1-(5'-Phosphoribosyl)-5-amino-4-imidazolecarboxamide

Compounds:
Fumarate (C00122, C4H4O4)
1-(5'-Phosphoribosyl)-5-amino-4-imidazolecarboxamide (C04677, C9H15N4O8P)
1-(5'-Phosphoribosyl)-5-amino-4-(N-succinocarboxamide)-imidazole (C04823, C13H19N4O12P)

Substrate-product pairs:
1-(5'-Phosphoribosyl)-5-amino-4-imidazolecarboxamide / 1-(5'-Phosphoribosyl)-5-amino-4-(N-succinocarboxamide)-imidazole (RC00379)
Fumarate / 1-(5'-Phosphoribosyl)-5-amino-4-(N-succinocarboxamide)-imidazole (RC00445)

Pathways:
Purine metabolism (map00230)
Metabolic pathways (map01100)
Biosynthesis of secondary metabolites (map01110)

Modules:
De novo purine biosynthesis, PRPP + glutamine => IMP (M00048)

Enzymes:
adenylosuccinate lyase (EC 4.3.2.2)

Orthologs:
adenylosuccinate lyase (purB, ADSL, K01756): human ADSL; budding yeast ADE13; Arabidopsis AT1G36280, AT4G18440; E. coli purB

Cross-references:
RHEA: 23923
